Pathway figure: Mapping shikimate derived metabolites on the metabolic pathway: drawn following KEGG after simplification
Paper: Metabolomics analysis of rice responses to salinity stress revealed elevation of serotonin, and gentisic acid levels in leaves of tolerant varieties. Poulami Gupta, et al. Plant Signal Behav. 2017;12(7):e1335845. PMC5586353, Figure 9

Caption: Mapping shikimate derived metabolites on the metabolic pathway: drawn following KEGG after simplification. The colored squares depict significance level of changes in metabolites calculated from the differences among treatments applying one way ANOVA.
